RHBDF2: pathway-derived functional interactions
Reactome functional interaction network. Organism: Homo sapiens.

- RHBDF2 acts on [catalysis] ADAM17.